FER
Mus musculus, iPTMnet

Note: the organism is that of the substrates

Substrates (phosphorylation sites) (2):
- Stat3 (signal transducer and activator of transcription 3): Y705 (UniProt); PMID 11294897
- Pecam1 (platelet/endothelial cell adhesion molecule 1): Y679 (UniProt); Y702 (UniProt); PMID 16731527
